One subsystem of iCHOv1_DG44, a genome-scale metabolic model of Cricetulus griseus: 1 reaction.
The model file names no subsystems; reactions are grouped by the subsystem or pathway that their identifiers have in BiGG, VMH, KEGG or MetaCyc, so a group may be only a fragment of its pathway.

- Hydrogen peroxide + Methanol -> Formaldehyde + 2 H2O in the cytosol. Peroxidase (multiple substrates) (EC 1.11.1.7, 1.11.1.21, 1.11.1.6), no gene assigned.

Subsystem: Redox Metabolism